K201 compound
Mus musculus, Comparative Toxicogenomics Database, MeSH C109183

Interactions in context:
- K201 compound inhibits the reaction [RYR2 mutant form results in increased susceptibility to Ouabain] (PMID 20080988)

Effects on cell and tissue processes:
- [K201 compound co-treated with Verapamil] results in increased negative regulation of cardiac muscle cell contraction, in Heart, Myocytes, Cardiac (PMID 37850394)
